Ligand: CI-1040
Type: synthetic organic

Targets:
1. mitogen-activated protein kinase kinase 1 [MAP2K1] (allosteric modulator, negative; pKd 6.9; human; PMID 22037378)
2. mitogen-activated protein kinase kinase 1 (allosteric modulator, negative; pIC50 6.5; rabbit; PMID 10998351)